Pathway figure: Multifaceted regulatory network of m6A RNA methylation in tissue repair
Paper: RNA modifications: molecular orchestrators of wound healing. Xiuying Guo, et al. Burns Trauma. 2026;14(NA). PMC13007601, F6
Possible Homo sapiens genes, matched automatically to the figure's text: SQSTM1, THBS2, AHNAK, DDIT4, YTHDF3, METTL3, YTHDC1, METTL14, SOCS1, VEGFC, STAT1, PELI2, TRIB3, ALKBH5, YTHDF1, THBS1, PRMT6, FTO, PPARG, BMPR1B

Caption: Multifaceted regulatory network of m6A RNA methylation in tissue repair. This schematic illustration summarizes the m6A-dependent epitranscriptomic landscape across four wound healing contexts: diabetic skin wounds, burn wounds, fractures, and corneal injuries. The m6A MTC (writers: METTL3 and METTL14) catalyzes adenosine methylation on target transcripts, whereas demethylases (erasers: FTO and ALKBH5) dynamically remove these marks, enabling reversible, context-specific gene regulation. Reader proteins (YTHDF1, YTHDF3, and YTHDC1) recognize m6A-modified RNAs and mediate downstream effects on mRNA stability, translation, and nuclear export. In diabetic skin wound healing, METTL3 promotes m6A methylation of VEGF-C, STAT1, and PELI2 mRNAs, modulating lymphangiogenesis, macrophage polarization, and keratinocyte migration, respectively; YTHDF1 recognizes methylated NDUFB5 mRNA to regulate mitochondrial function; and ALKBH5 demethylates SQSTM1 transcripts, influencing autophagy and cell survival. In burn wound healing, FTO demethylates TFPI-2 mRNA to accelerate re-epithelialization, while METTL3 regulates PPARG and TRIB3 expression to balance inflammation and tissue remodeling. In fracture healing, METTL14 methylates Pth1r and BMPR1B mRNAs to enhance osteogenic differentiation; FTO demethylates PRMT6 transcripts to fine-tune bone regeneration; and YTHDC1 modulates Beclin-1 mRNA nuclear export, linking autophagy to repair. In corneal wound healing, METTL3 destabilizes AHNAK and DDIT4 mRNA to expand limbal stem cells; YTHDF3 recognizes THBS2 and THBS1 mRNAs, activating Wnt/β-catenin and Socs1-mediated pathways for epithelial regeneration. METTL3 methyltransferase-like 3, METTL14 methyltransferase-like 14, FTO fat mass and obesity-associated protein, ALKBH5 ALKB homolog 5, YTHDF1 YTH N6-methyladenosine RNA binding protein F1, YTHDF3 YTH N6-methyladenosine RNA binding protein F3, YTHDC1 YTH domain-containing 1, THBS1 thrombospondin 1, VEGF-C vascular endothelial growth factor C, STAT1 signal transducer and activator of transcription 1, NDUFB5 NADH:ubiquinone oxidoreductase subunit B5, Socs1 suppressor of cytokine signaling 1, TFPI-2 tissue factor pathway inhibitor 2, SQSTM1 sequestosome 1, Pth1r parathyroid hormone 1 receptor, THBS2 thrombospondin 2. Figure created with BioRender.com (licenses: CS296U1RGE)
